MNXR202951: reaction in the MetaNetX namespace

Reaction: GDP + an alpha-D-Man-(1->3)-[alpha-D-Man-(1->6)]-beta-D-Man-(1->4)-beta-D-GlcNAc-(1->4)-alpha-D-GlcNAc-diphospho-di-trans,poly-cis-dolichol = GDP-alpha-D-mannose + an alpha-D-Man-(1->6)-beta-D-Man-(1->4)-beta-D-GlcNAc-(1->4)-alpha-D-GlcNAc-diphospho-di-trans,poly-cis-dolichol
Not balanced or not checked.

The same reaction in each source database:
- Rhea 79027: an alpha-D-Man-(1->6)-beta-D-Man-(1->4)-beta-D-GlcNAc-(1->4)-alpha-D-GlcNAc-diphospho-di-trans,poly-cis-dolichol + GDP-alpha-D-mannose = an alpha-D-Man-(1->3)-[alpha-D-Man-(1->6)]-beta-D-Man-(1->4)-beta-D-GlcNAc-(1->4)-alpha-D-GlcNAc-diphospho-di-trans,poly-cis-dolichol + GDP + H(+)
